# microtubule-severing ATPase
EC 5.6.1.1
Class: Isomerases > Isomerases altering macromolecular conformation > Enzymes altering polypeptide conformation or assembly
Systematic name: ATP phosphohydrolase (tubulin-dimerizing)
Also called: katanin

Reaction
n ATP + n H2O + a microtubule = n ADP + n phosphate + (n+1) alpha/beta tubulin heterodimers

Substrates
ATP; H2O; microtubule

Products
ADP; phosphate; alpha/beta tubulin heterodimers

Comment
A member of the AAA-ATPase family, active in splitting microtubules into tubulin dimers in the centrosome.

Orthologs
katanin p60 ATPase-containing subunit A1 (KATNA1, K07767): human KATNA1, KATNAL2, KATNAL1; Arabidopsis ERH3, CCP1
spastin (SPAST, K13254): human SPAST; Arabidopsis AT2G45500

History
EC 5.6.1.1 created 2000 as 3.6.4.3, transferred 2018 to EC 5.6.1.1

References
McNally FJ and Vale RD. Identification of katanin, an ATPase that severs and disassembles stable microtubules. Cell 75:419-29 (1993) PMID:8221885
Hartman JJ et al. Katanin, a microtubule-severing protein, is a novel AAA ATPase that targets to the centrosome using a WD40-containing subunit. Cell 93:277-87 (1998) PMID:9568719
